Pathway figure: Simplified scheme of the complement activation network
Paper: Complement in immune and inflammatory disorders: pathophysiological mechanisms. Daniel Ricklin, et al. J Immunol. ;190(8):3831-3838. PMC3623009, F1
Automatic matches of the figure's words to Homo sapiens gene names (unchecked): CP, C2, C3, C4B, C5, FH, CR2, CLU, CD46, CD55, CD59
Automatic matches of the figure's words to Mus musculus gene names (unchecked): cir, Cp, C2, C3, C4b, ap, fd, tp, C9, C4bp, fh, Clu, Cd46, Cd55

Caption: Simplified scheme of the complement activation network. *Only part of the functional spectrum of properdin (FP) is visualized: FP may act as pattern recognition molecule and recruit C3b from plasma to the target surface (AP initiation); in addition, it stabilizes both the AP C3 and C5 convertases. Only the AP C5 convertase (C3bBb3b) is shown; a CP/LP C5 convertase (C4b2b3b) is also formed. **The regulation of the CP/LP C3 convertase is depicted a one-step process but follows a two-step mechanism similar to C3b, including decay acceleration (C4BP, CD35) and FI-mediated degradation to iC4b (C4BP, CD35, CD46). ***The function of C5L2 is not fully described and may be content-specific; C5a and C5a-desArg bind equally well to C5L2 whereas their binding and signaling profiles on C5aR is distinct. The binding of C3a-desArg to C5L2 remains controversial. Abbreviations: AP, alternative pathway; C1-INH, C1 inhibitor; C3aR, C3a receptor; C4BP, C4b-binding protein; C5aR, C5a receptor; C5L2, C5a receptor-like 2; Clu, clusterin; CP, classical pathway; CPN, carboxypeptidase-N; CR, complement receptor; FB, factor B; Fcn, ficolins; FD, factor D; FH, factor H; FI, factor I; LP, lectin pathway; MAC, membrane attack complex; MASP, MBL-associated protease; MBL, mannose-binding lectin; RCA, regulator of complement activation; Vn, vitronectin.
